Medial facial lymphatic development enabled by kat6a Drer
GO-CAM causal activity model. Organism: Danio rerio.

Activities:
1. activity of kat6a [mutant phenotype: PMID 41691624]
   is causally upstream of or within lymphangiogenesis [mutant phenotype: PMID 41691624]

Gene products: kat6a